Oxytocin receptor (gene OXTR, UniProt P56449, BMDBP01834)

Organism: Bos taurus
Type: enzyme
General function: Involved in oxytocin receptor activity
Specific function: Receptor for oxytocin. The activity of this receptor is mediated by G proteins which activate a phosphatidylinositol-calcium second messenger system.

Associated metabolites
Vasopressin; Oxytocin